ESRRG: innate immunity interactions
Curated in InnateDB. Organism: Homo sapiens.

- NR0B1 interacts with ESRRG (physical association). two hybrid, PMID 25416956
- Phosphorylation of ESRRG by SRPK1 (phosphorylation reaction; SRPK1 as enzyme, ESRRG as enzyme target). protein kinase assay, PMID 23602568